# AT1G61280, phosphatidylinositol N-acetylglucosaminyltransferase subunit P (Arabidopsis thaliana)

Lipid-related gene in the LIPID MAPS Proteome Database (LMP010811). Gene ID 842422. UniProt O64792.

Synonyms: T1F9.23; T1F9_23
EC Number: 2.4.1.198
Catalytic Activity: UDP-N-acetyl-D-glucosamine + 1-phosphatidyl- 1D-myo-inositol = UDP + 6-(N-acetyl-alpha-D-glucosaminyl)-1- phosphatidyl-1D-myo-inositol.
Function: Part of the complex catalyzing the transfer of N- acetylglucosamine from UDP-N-acetylglucosamine to phosphatidylinositol, the first step of GPI biosynthesis. {ECO:0000250}.
Pathway: Glycolipid biosynthesis; glycosylphosphatidylinositol- anchor biosynthesis.
Similarity: Belongs to the PIGP family. {ECO:0000305}.
Subcellular Location: Membrane {ECO:0000305}; Multi-pass membrane protein {ECO:0000305}.
KEGG pathways: Glycosylphosphatidylinositol(GPI)-anchor biosynthesis; Metabolic pathways
Reactome pathways: Synthesis of glycosylphosphatidylinositol (GPI)
GO function: phosphatidylinositol N-acetylglucosaminyltransferase activity (IEA)
GO process: GPI anchor biosynthetic process (IEA)
GO component: integral component of membrane (IEA)
Domains: PIG-P; Phosphatidylinositol N-acetylglucosaminyltransferase, GPI19/PIG-P subunit